Organism: Homo sapiens
Source: HumanCyc 17.1

Reaction steps:
1. 4 H+ + uroporphyrinogen-III => coproporphyrinogen III + 4 CO2 (EC 4.1.1.37)
   enzyme: Uroporphyrinogen decarboxylase, encoded by UROD
2. 2 H+ + coproporphyrinogen III + oxygen => 2 H2O + protoporphyrinogen IX + 2 CO2 (EC 1.3.3.3)
   enzyme: coproporphyrinogen-III oxidase, encoded by CPOX; located in mitochondrion
3. protoporphyrinogen IX + 3 oxygen => protoporphyrin IX + 3 hydrogen peroxide (EC 1.3.3.4)
   enzyme: Protoporphyrinogen oxidase, encoded by PPOX; located in mitochondrion
   enzyme: protoporphyrinogen oxidase, encoded by PPOX; cofactors: FAD; inhibited by acifluorfen; evidence: experimental, PMID 8771201. Note: protoporphyrinogen oxidase catalyzes the oxygen-dependent oxidation of protoporphyrinogen IX to protoporphyrin IX, one of the last reactions in the biosynthesis of heme. The reaction involves a six-electron oxidation, an unusual reaction. The human mRNA has been cloned from placenta and expressed in E. coli [PMID 8771201]. The recombinant enzyme was purified and characterized. The enzyme, which is a 100 kDa homodimer, utilizes 3 moles of molecular oxygen per mol of substrate, and is assumed to produce hydrogen peroxide (hydrogen peroxide production has not been proved for the human enzyme, but was documented for the enzyme from Myxococcus xanthus [PMID 8621504]). The enzyme contains one noncovalently bound FAD per dimer [PMID 8771201].
4. protoporphyrin IX + Fe2+ => 2 H+ + protoheme IX (EC 4.99.1.1)
   enzyme: Ferrochelatase, mitochondrial, encoded by FECH; located in mitochondrion

Genes (4): UROD, CPOX, PPOX, FECH

This is the pathway heme biosynthesis from uroporphyrinogen-III I

Identifier: HEME-BIOSYNTHESIS-II
Pathway class: Heme b Biosynthesis
Evidence: computational, experimental

Summary:
General Background Heme (protoheme, heme b) is an iron-containing prosthetic group found in many essential proteins including cytochromes and heme-containing globins. In addition to its role in oxidative metabolism, heme also functions as a regulatory molecule in transcription, translation, protein targeting, protein stability, and cellular differentiation. Heme is a porphyrin member of the cyclic tetrapyrroles. Even though it is biosynthesized as protoheme, different derivatives of protoheme can be formed that differ in modifications to the porphyrin ring, including how it is bound to the protein, such as heme o, heme a, heme c, and heme d. This pathway describes the aerobic route for protoheme biosynthesis. This pathway involves the enzyme coproporphyrinogen III oxidase, which requires moelecular oxygen for the conversion of coproporphyrinogen III to protoporphyrinogen IX.
